# PdxR3 regulon

Organism: Rhodococcus opacus B4
Source: RegPrecise 3
Regulator type: Transcription factor
Size: 4 genes in 4 operons
Method: comparative genomics reconstruction; positions are relative to the first gene's start codon

Regulated operons:
- COG0350. Site: AGTCCAGAAGATCCGGACTGGACC at -137 (score 4). Genes: COG0350 (ROP_56230): Methylated DNA-protein cysteine methyltransferase.
- pdxR3. Site: CGGCCAGCCGTTGTATCGCGGGCT at -200 (score 3.2). Genes: pdxR3 (ROP_64330): Transcriptional regulator, GntR/MocR family.
- COG2364. Sites: ACGCCGGCTTCACGGAGGTGGCAC at -238 (score 3.5); GGTCCAGTAACGCCGACATGGCTA at -160 (score 3.6). Genes: COG2364 (ROP_65020): Predicted membrane protein.
- pdxR3. Sites: GGTCCAGTCCGGATCTTCTGGACT at -239 (score 4); TAGCCAAGGGGGTGATACTGGACT at -29 (score 4.1). Genes: pdxR3 (ROP_56250): Transcriptional regulator, GntR/MocR family.

Biological process: Pyridoxine/pyridoxal homeostasis
Regulator family: GntR/MocR
Regulator locus tag: ROP_56250, ROP_64330
Regulog: PdxR3 - Nocardiaceae
